Aminobenzoate degradation in Corynebacterium striatum
Subsystem of iCstr1115FB23 (BioModels MODEL2304270002), a genome-scale metabolic model of Corynebacterium striatum. It holds 1 reaction and 2 genes.

1. 3-hydroxyacyl-CoA dehydratase (3-hydroxybutanoyl-CoA) (ECOAH1), EC 4.2.1.150, 4.2.1.17, 4.2.1.55
   (S)-3-Hydroxybutanoyl-CoA ⇌ Crotonoyl-CoA + H2O  (default)
   Genes: I6I72_RS08000 [I6I72_08000] or I6I72_RS02450 [I6I72_02450]
   Rhea 26558, 26559; KEGG R03026; MetaNetX MNXR97883